Genes up and down regulated in response to ER stress

Organism: Plasmodium falciparum 3D7
Source: Malaria Parasite Metabolic Pathways (MPMP)

Category: Biochemistry > Post-translational - Chaperones and protein structure modifications

Proteins in the map:
- PF3D7_1221400: inner membrane complex protein 1h, putative
- PF3D7_0532200
- PF3D7_0101500
- PF3D7_1226100: haloacid dehalogenase-like hydrolase, putative
- PF3D7_0601400
- PF3D7_0931300: conserved plasmodium protein, unknown function
- PF3D7_0801900
- PF3D7_1147200: tubulin--tyrosine ligase, putative
- PF3D7_1407700: conserved Plasmodium protein, unknown function
- PF3D7_1401500: esterase, putative
- PF3D7_1410100: alpha/beta hydrolase, putative
- PF3D7_1248400: conserved Plasmodium protein, unknown function
- PF3D7_0100200
- PF3D7_1347400
- PF3D7_0623400: mei2-like RNA-binding protein, putative, mei2
- PF3D7_0100900: rifin PIR protein
- PF3D7_0904200: PH domain-containing protein, putative
- PF3D7_1461700: conserved Plasmodium protein, unknown function
- PF3D7_0732900: PIR protein rifin
- PF3D7_1254100
- PF3D7_0216000
- PF3D7_1316000: protein kinase, putative
- PF3D7_0932600
- PF3D7_1041200: rifin PIR protein
- PF3D7_0516500: major facilitator superfamily domain-containing protein, putative, MFS1
- PF3D7_1303900: GINS complex, subunit Psf3
- PF3D7_1035800
- PF3D7_1252200: chitinase
- PF3D7_1123100: calcium-dependent protein kinase 7
- PF3D7_0625500
- PF3D7_1431100
- PF3D7_0525000
- PF3D7_1431300: large subunit GTPase 1, putative
- PF3D7_1217100: meiotic recombination protein SPO11, putative
- PF3D7_1218800: secreted ookinete protein, putative
- PF3D7_0411000: conserved Plasmodium protein, unknown function
- PF3D7_0309700: SECIS-binding protein 2, putative
- PF3D7_1329700: apicoplast calcium binding protein 1
- PF3D7_0513700: secreted ookinete protein, putative 6-cysteine protein
- PF3D7_1401300: proline aminopeptidase
- PF3D7_1221300: conserved Plasmodium protein, unknown function
- PF3D7_1307100: U3 small nucleolar RNA-associated protein 6, putative
- PF3D7_1319600: acdc domain-containing protein, putative
- PF3D7_1473600: conserved Plasmodium protein, unknown function
- PF3D7_0410000: erythrocyte vesicle protein 1
- PF3D7_0404400: 6-cysteine protein p36
- PF3D7_1020800: dihydrolipoamide acyltransferase component E2
- PF3D7_1436900: histidine triad protein, putative
- PF3D7_1239000
- PF3D7_1430100: serine/threonine protein phosphatase 2A activator
- PF3D7_0934600: conserved Plasmodium protein, unknown function
- PF3D7_0601900
- PF3D7_0304900: conserved Plasmodium protein, unknown function
- PF3D7_1350200: small nuclear ribonucleoprotein E, putative
- PF3D7_1445600: RNA-binding protein, putative
- PF3D7_0702600
- PF3D7_0113700: heat shock protein 40, type II
- PF3D7_1450300
- PF3D7_0907600: translation initiation factor SUI1, putative
- PF3D7_0424700: serine/threonine protein kinase, FIKK family
- PF3D7_1402700: U2 snRNP-associated SURP motif-containing protein, putative
- PF3D7_1139300: ap2 domain transcription factor ap2-g5, putative
- PF3D7_1342900: ap2 domain transcription factor ap2-hs
- PF3D7_0923800
- PF3D7_1034700: ADP-ribosylation factor, putative
- PF3D7_0823900: dicarboxylate/tricarboxylate carrier, DTC
- PF3D7_1439000: copper transporter, CTR1
- PF3D7_1466100: protein phosphatase containing kelch-like domains
- PF3D7_1202400: peptidyl-prolyl cis-trans isomerase
- PF3D7_0424800: Plasmodium exported protein (PHISTb), unknown function
- PF3D7_1467400: 50S ribosomal protein L22, apicoplast, putative
- PF3D7_1352800: vacuolar fusion protein MON1, putative
- PF3D7_1373400: PIR protein rifin
- PF3D7_0927000: Hsp90 co-chaperone p23
- PF3D7_1421900: copper transporter, putative, CTR2
- PF3D7_1369000: glycosylphosphatidylinositol anchor attachment 1 protein, putative
- PF3D7_0936200: Plasmodium exported protein (hyp11), unknown function
- PF3D7_1300200: rifin PIR protein
- PF3D7_1367500: NADH-cytochrome b5 reductase, putative
- PF3D7_0612700: 6-cysteine protein p12
- PF3D7_0518300: proteasome subunit beta type-1, putative
- PF3D7_0115700: erythrocyte membrane protein 1, PfEMP1
- PF3D7_1446600: centrin-2
- PF3D7_0608500: proteasome subunit alpha type-2, putative
- PF3D7_1367000: suppressor of kinetochore protein 1, putative
- PF3D7_0715300: calcium/calmodulin-dependent protein kinase, putative
- PF3D7_1230400: ATP-dependent protease subunit ClpQ
- PF3D7_0632500: erythrocyte membrane protein 1, PfEMP1
- PF3D7_1005000: methionine--tRNA ligase, putative
- PF3D7_1132800: aquaglyceroporin
- PF3D7_1330400: ER lumen protein retaining receptor 1, putative
- PF3D7_0317000: proteasome subunit alpha type-3, putative
- PF3D7_1134100: protein disulfide isomerase, putative
- PF3D7_1438100: secretory complex protein 62
- PF3D7_1252700: Plasmodium exported protein (PHISTb), unknown function
- PF3D7_0223500: erythrocyte membrane protein 1, PfEMP1
- PF3D7_1353900: proteasome subunit alpha type-7, putative
- PF3D7_0517900: zinc finger protein, putative
